Pathway figure: Signaling via the IR and IGF-1R
Paper: Diversity of insulin and IGF signaling in breast cancer: implications for therapy. Michael W. Lero, et al. Mol Cell Endocrinol. ;527:111213-111213. PMC8035314, F3
Text mining of the figure suggests these Homo sapiens genes: GRB2, BAD, TSC2, TSC1, PTEN, PDK1, RHEB
Text mining of the figure suggests these Mus musculus genes: ras, Grb2, Bad, Tsc2, Tsc1, Pten, Pdk1, Rheb

Caption: Upon stimulation with ligand, receptors undergo trans-autophosphorylation and recruit the downstream signaling adaptors SHC and the IRS proteins. Once bound, these adaptors are phosphorylated on tyrosine residues, creating docking sites for the recruitment of signaling effectors. Recruitment of SHC activates the RAS/MEK/ERK signaling pathway to stimulate growth. Recruitment of the IRS proteins activates PI3K and the downstream signaling effectors AKT and mTOR to regulate survival, glucose metabolism and protein synthesis.
